MNXR131252: genistein 7-O-beta-D-glucoside glucohydrolase

Reaction: beta-D-glucose + genistein = genistein 7-O-beta-D-glucoside + H2O
Mass and charge balanced.
Compounds:
- beta-D-glucose (MNXM1364060; chebi:15903), C6H12O6, charge 0, SMILES OC[C@H]1O[C@@H](O)[C@H](O)[C@@H](O)[C@@H]1O
- genistein (MNXM1476; chebi:74224), C15H9O5, charge -1, SMILES O=C1C(C2=CC=C(O)C=C2)=COC2=C1C(O)=CC([O-])=C2
- genistein 7-O-beta-D-glucoside (MNXM1371298; chebi:140305), C21H19O10, charge -1, SMILES O=C1C(C2=CC=C(O)C=C2)=COC2=CC(O[C@@H]3O[C@H](CO)[C@@H](O)[C@H](O)[C@H]3O)=CC([O-])=C12
- H2O (WATER; mnx:WATER), H2O, charge 0, SMILES [H]O[H]
EC numbers: 3.2.1.161 (beta-apiosyl-beta-glucosidase); 3.2.1.21 (beta-glucosidase)

The same reaction in each source database:
- KEGG R13052 (genistein 7-O-beta-D-glucoside glucohydrolase): Genistin + H2O <=> Genistein + beta-D-Glucose
- Rhea 69687: genistein 7-O-beta-D-glucoside + H2O = genistein + beta-D-glucose
- SABIO-RK 12348: H2O + Genistein 7-O-beta-D-glucoside = beta-D-Glucose + Genistein
- ModelSEED rxn23866 (RXN-3590.c): H2O + genistin = H+ + beta-D-Glucose + Genistein
